Enzyme: polyneuridine aldehyde synthase
EC 1.14.19.81
Class: Oxidoreductases > Acting on paired donors, with incorporation or reduction of molecular oxygen > With oxidation of a pair of donors resulting in the reduction of O2 to two molecules of water
Systematic name: (19E)-geissoschizine:[oxidized NADPH---hemoprotein reductase] oxidoreductase (polyneuridine aldehyde forming)
Also called: SBE (gene name); sarpagan bridge enzyme; CYP71AY4; CYP71AY5

[Reaction]
* (19E)-geissoschizine + [oxidized NADPH---hemoprotein reductase] + O2 = polyneuridine aldehyde + [reduced NADPH---hemoprotein reductase] + 2 H2O

[Reactions in KEGG]
* (19E)-Geissoschizine + [Reduced NADPH---hemoprotein reductase] + Oxygen <=> Polyneuridine aldehyde + [Oxidized NADPH---hemoprotein reductase] + 2 H2O (R05829)

[Substrates]
* (19E)-geissoschizine; [oxidized NADPH---hemoprotein reductase]; O2

[Products]
* polyneuridine aldehyde; [reduced NADPH---hemoprotein reductase]; H2O

[Pathways]
* Indole alkaloid biosynthesis (map00901)
* Metabolic pathways (map01100)
* Biosynthesis of secondary metabolites (map01110)

[Comment]
* A heme-thiolate protein (P-450). The enzyme, characterized from the plants Rauwolfia serpentina (Indian snakeroot) and Gelsemium sempervirens (yellow jessamine), is involved in the biosynthesis of monoterpenoid indole alkaloids of the sarpagan, ajmalan and alstophyllan classes.

[Orthologs]
* polyneuridine aldehyde synthase (SBE2, K27776)

[History]
* EC 1.14.19.81 created 2024

[References]
* Dang TT et al. Sarpagan bridge enzyme has substrate-controlled cyclization and aromatization modes. Nat Chem Biol 14:760-763 (2018) PMID:29942076
